MNXR99104: Fatty acyl ACP mitochondrial transport

Reaction: Cis-hexadec-9-enoyl-[acyl-carrier protein] (n-C16:1) [side 1] = Cis-hexadec-9-enoyl-[acyl-carrier protein] (n-C16:1) [side 2]
Mass and charge balanced. Transport between compartments.
Compounds:
- Cis-hexadec-9-enoyl-[acyl-carrier protein] (n-C16:1) (MNXM89949; biggM:hdeACP), C27H49N2O8PS*, charge -1, SMILES [*]OP(=O)([O-])OCC(C)(C)C(O)C(=O)NCCC(=O)NCCSC(=O)CCCCCCCC=CCCCCCC

The same reaction in each source database:
- BiGG FA161ACPtm (Fatty acyl ACP mitochondrial transport): Cis-hexadec-9-enoyl-[acyl-carrier protein] (n-C16:1) [cytosol] = Cis-hexadec-9-enoyl-[acyl-carrier protein] (n-C16:1) [mitochondrion]
